Category: Congenital defect of skull and scalp
Organism: Homo sapiens
Source: DisGeNet, disease

Members (7):
- ARHGAP31, BMS1, DLL4, DOCK6, EOGT, NOTCH1, RBPJ